Diphenylpyraline H1-Antihistamine Action
Source: PathBank, through Pathway Commons. Organism: Homo sapiens.
Genes (8): GNAQ, GNB1, GNG2, HRH1, ITPR1, NFKB1, PLCB1, PRKCB
Small molecules (5): 1,2-diacyl-sn-glycerol; 1-phosphatidyl-1D-myo-inositol 4,5-bisphosphate; 1D-myo-inositol 1,4,5-trisphosphate; calcium(2+); histamine
The pairs below are inferred automatically from reactions and complexes. Any citations are for those, not for the pair itself.

Network:
- histamine affects HRH1 [PMID 2419744, 11238657, 12147327, 16354729, 18360087, 23333628].
- 1-phosphatidyl-1D-myo-inositol 4,5-bisphosphate is consumed under control of PLCB1 [PMID 11672421, 11752597, 15219998, 15343367, 17376402].
- 1-phosphatidyl-1D-myo-inositol 4,5-bisphosphate is used to produce 1D-myo-inositol 1,4,5-trisphosphate [PMID 7486687, 10579907, 11399424, 11672421, 11752597, 13678960 and 5 more]; 1,2-diacyl-sn-glycerol.
- PLCB1 controls production of 1D-myo-inositol 1,4,5-trisphosphate [PMID 1319997, 1328213, 1708307, 2558572, 3144974, 7683662 and 35 more]; 1,2-diacyl-sn-glycerol [PMID 1333955, 1374290, 1376928, 1599430, 1644792, 1705565 and 20 more].
- ITPR1 controls transport of the chemical calcium(2+) [PMID 1693919, 11413485, 12471263, 15545263, 16920709, 17429043 and 5 more].
- Found in complexes with one another: GNAQ, GNB1, GNG2, HRH1 [PMID 7972043, 9238069, 10518015, 15004227, 15782186, 16099817 and 3 more].
- GNAQ interacts with PLCB1 [PMID 11753430, 12193606, 16754659].
- NFKB1 interacts with PRKCB.